1 reaction in ModelSEED biochemistry, ordered through shared intermediates.

1. rxn01686 | (S,S)-butane-2,3-diol:NAD+ oxidoreductase | NAD + (S,S)-2,3-Butanediol <=> NADH + H+ + ACTN | EC 1.1.1.76; dG'0 2.3 +/- 0.9 kcal/mol (openTECR)

The MetaCyc pathway above is (S,S)-butanediol biosynthesis.
Classes: 2,3-Butanediol Degradation; Butanediol Biosynthesis; Alcohol Degradation; Fermentation to Alcohols; ; Generation of Precursor Metabolite and Energy; Degradation/Utilization/Assimilation
Contained in: superpathway of 2,3-butanediol biosynthesis